SLC17A2 (Homo sapiens): relations recorded in Comparative Toxicogenomics Database
This database curates links between chemicals and genes. Its gene-to-gene pairs are inferred by rule, often only because both genes are linked to the same chemical, so the cited papers may not show a direct effect.

SLC17A2 is affected by 17beta-estradiol [PMID 20106945]; 2,3,7,8-tetrachlorodibenzodioxine [PMID 19770486, 20106945, 21632981, 26290441]; 3,3',4,4'-tetrachlorobiphenyl [PMID 20638727]; CGP 52608 [PMID 28238834]; Resveratrol [PMID 23557933]; aflatoxin B1 [PMID 20106945, 21632981, 21641981, 27153756]; benzo[a]pyrene [PMID 19770486, 20106945, 21632981, 22316170, 27901495]; birabresib [PMID 35486664]; bisphenol A [PMID 31601247]; copper(II) sulfate [PMID 19549813]; cyclosporin A [PMID 20106945, 21632981, 25562108, 27989131]; fulvestrant [PMID 31601247]; hydrogen peroxide [PMID 23410634]; kojic acid [PMID 16595896]; menadione [PMID 23410634]; paracetamol [PMID 21420995, 22230336]; quercetin [PMID 21632981]; resorcinol [PMID 22623647]; tert-butyl hydroperoxide [PMID 23410634]; uranium atom [PMID 15672453]; urethane [PMID 28818685]; valproic acid [PMID 24535564, 29154799]; zidovudine [PMID 24292225].
SLC17A2 is in a complex with RORA.